ptpn11a (ZFIN:ZDB-GENE-030131-5911)
Organism: Danio rerio
Type: Gene Ontology causal activity model

Annotated activities:
- ptpn11a acts causally upstream of or within convergent extension involved in axis elongation [mutant phenotype: PMID 24865967]
- ptpn11a acts causally upstream of or within heart development [mutant phenotype: PMID 17603482]
- ptpn11a acts causally upstream of or within convergent extension involved in gastrulation [genetic interaction: PMID 18159945]
- ptpn11a acts causally upstream of or within negative regulation of intrinsic apoptotic signaling pathway in response to DNA damage [mutant phenotype: PMID 20493809]
- ptpn11a acts causally upstream of or within embryonic viscerocranium morphogenesis [mutant phenotype: PMID 24736444]
- ptpn11a acts causally upstream of or within heart jogging [mutant phenotype: PMID 18159945]
- ptpn11a has phosphatase activity [direct assay: PMID 24736444]
- ptpn11a has protein binding; input mpzl1l [physical interaction: PMID 24865967]
- ptpn11a has protein tyrosine phosphatase activity [direct assay: PMID 18159945]